Caption: Sketch of the proposed intermediates in the transition between to states of the Kok cycle.
Paper: Pathway for Mn-cluster oxidation by tyrosine-Z in the S2 state of photosystem II. Daniele Narzi, et al. Proc Natl Acad Sci U S A. 2014 Jun 17;111(24):8723-8728. PMC4066536, F5
Pathway figure: Sketch of the proposed intermediates in the transition between  to  states of the Kok cycle
